A KEGG ortholog group

Pathways:
Malaria (map05144)

The ortholog described above: merozoite surface protein 1
KEGG ortholog K13838
Symbol: MSP1
